Pathway figure: An approach to cellular tropism of SARS-CoV-2 through protein–protein interaction and enrichment analysis
Paper: An approach to cellular tropism of SARS-CoV-2 through protein–protein interaction and enrichment analysis. Daniel Ortega-Bernal, et al. Sci Rep. 2022;12:9399. PMC9172986, F5
Text mining of the figure suggests these Homo sapiens genes: SP1, APCS, NAPA, MRPS16, POR, SP8, SP4, MOS, NIN

Caption: Specific networks. (a,b) ribosome pathway networks: (c,d) networks of the ribosome synthesis pathway. Lung (macrophages and pneumocytes), respectively. The color code and size nodes are the same as in Fig. . In the ribosome pathway there are 11 viral proteins (N, nsp4, PL-PRO, nsp2, nsp8, nsp13, orf9c, S, nsp1, orf10, and nsp15) that interact with proteins of this pathway. In Ribosome biogenesis in eukaryotes pathway there are 16 viral proteins (nsp7b, N, orf7a, nsp4, nsp2, nsp8, nsp13, nsp7, orf8, nsp10, orf9c, M, orf6, orf10, nsp15, and orf3a) that interact with proteins in this pathway; among them the 3 proteins with a high connectivity of SARS-CoV-2: M, nsp7b, and orf3a. These data are for the 2 cells shown. Similar results for kidney (cells in tubules) and small intestine (glandular cells) are present in Supplementary Fig. S7.
